EC 4.2.3.35: syn-pimara-7,15-diene synthase

Other names: 9beta-pimara-7,15-diene synthase
Class: Lyases (EC 4.-.-.-) > Carbon-oxygen lyases (EC 4.2.-.-) > Acting on phosphates (EC 4.2.3.-)
Reaction catalysed:
- 9alpha-copalyl diphosphate = 9beta-pimara-7,15-diene + diphosphate
Rhea reactions: 9alpha-copalyl diphosphate = 9beta-pimara-7,15-diene + diphosphate (RHEA:25560)
Comments:
- A class I terpene synthase.
- 9beta-pimara-7,15-diene is a precursor of momilactones A and B, rice diterpenoid phytoalexins that are produced in response to attack (by a pathogen, elicitor or UV irradiation) and are involved in the defense mechanism of the plant.
- Momilactone B can also act as an allochemical, being constitutively produced in the root of the plant and secreted to the rhizosphere where it suppresses the growth of neighboring plants and soil microorganisms.
Cofactors recorded on its proteins: Mg(2+) (2)

Swiss-Prot proteins (2 in 2 organisms):
- Oryza sativa subsp. indica (Rice): KSL4 (Q66QH3)
- Oryza sativa subsp. japonica (Rice): KSL4 (Q0JEZ8)
